Drug: Acetone (NF)
KEGG drug D02311
Also called: 2-Propanone

Properties
- Formula: C3H6O
- Exact mass: 58.0419
- Mol weight: 58.08

Efficacy
- Pharmaceutic aid (solvent)

Metabolism
- Enzyme: CYP2E1

Class
- Metabolizing enzyme substrate
- DG02855  CYP2E1 substrate

Classification
- Drug groups > Metabolizing enzyme substrate > DG02855  CYP2E1 substrate
- Drug metabolizing enzymes and transporters [br08309.html] > Drug metabolizing enzymes

Comment
- Same as: C00207

Cross-references
- CAS: 67-64-1
- PubChem: 7849370
- ChEBI: 15347
- PDB-CCD: ACN[PDBj]
- LigandBox: D02311
- J-GLOBAL: J2.365E
